Pathway figure: Investigating the Anticancer Potential of Salvicine as a Modulator of Topoisomerase II and ROS Signaling Cascade
Paper: Investigating the Anticancer Potential of Salvicine as a Modulator of Topoisomerase II and ROS Signaling Cascade. Dipta Dey, et al. Front Oncol. 2022;12:899009. PMC9198638, F4
Possible Homo sapiens genes, matched automatically to the figure's text: MAPK8, MAPK9, MAPK10, TERF2, TBPL1, PRKDC, EPHB2, MAPK1, MAPK3, CRK, MAPK14, AIMP2, GRAP2, AHSA1, POLDIP2, MAPK11, MAPK12, MAPK13, RHOC

Caption: An estimated signaling pathway exhibiting the mechanisms of action of salvicine in inhibiting topoisomerase II and inducing DNA damage. All of these activities are regulated by ROS generation. Here, the positive sign represents stimulation or enhancement and the negative sign represents inhibition.
